Pathway: coenzyme A biosynthesis
Organism: Mycolicibacterium gilvum (strain PYR-GCK) (Mycobacterium gilvum (strain PYR-GCK))

Class: Cofactor biosynthesis

Sub-pathway: CoA from (R)-pantothenate
Step 1 of 5: Pantothenate kinase, gene coaA (Mflv_2058), UniProt A4T9A9, EC 2.7.1.33
  (R)-pantothenate + ATP = (R)-4'-phosphopantothenate + ADP + H(+) [RHEA:16373]
  Location: Cytoplasm
  Evidence for the pathway: by sequence model
Step 1 of 5: Type III pantothenate kinase, gene coaX (Mflv_1426), UniProt A4T5N5, EC 2.7.1.33
  (R)-pantothenate + ATP = (R)-4'-phosphopantothenate + ADP + H(+) [RHEA:16373]
  Cofactors: NH4(+), K(+)
  Location: Cytoplasm
  Function: Catalyzes the phosphorylation of pantothenate (Pan), the first step in CoA biosynthesis.
  Evidence for the pathway: by sequence model
Step 4 of 5: Phosphopantetheine adenylyltransferase, gene coaD (Mflv_4196), UniProt A4TE51, EC 2.7.7.3
  (R)-4'-phosphopantetheine + ATP + H(+) = 3'-dephospho-CoA + diphosphate [RHEA:19801]
  Cofactors: Mg(2+)
  Location: Cytoplasm
  Function: Reversibly transfers an adenylyl group from ATP to 4'-phosphopantetheine, yielding dephospho-CoA (dPCoA) and pyrophosphate.
  Evidence for the pathway: by sequence model
